3-phenoxybenzoic acid
Homo sapiens, Comparative Toxicogenomics Database, MeSH C017618

3-phenoxybenzoic acid binds to protein:
- CYP1A2, GSTP1, RORA, RORC, RXRG, VDR (PMID 32278787)

3-phenoxybenzoic acid results in increased expression of mRNA:
- BAX, CASP9 (PMID 29945211)
- CYP4A11 (PMID 32040184)
- TFF1 (PMID 20397420)

3-phenoxybenzoic acid results in decreased activity of protein:
- AR (PMID 20410157)

3-phenoxybenzoic acid results in increased activity of protein:
- CASP3 (PMID 29945211)

Interactions in context:
- [Dihydrotestosterone co-treated with 3-phenoxybenzoic acid] results in decreased expression of AR mRNA (PMID 16857237)
- Acetylcysteine inhibits the reaction [3-phenoxybenzoic acid results in increased expression of CASP9 mRNA] (PMID 29945211)
- 3-phenoxybenzoic acid inhibits the reaction [Tretinoin results in increased expression of CEBPE mRNA] (PMID 29945211)
- Acetylcysteine inhibits the reaction [3-phenoxybenzoic acid inhibits the reaction [Tretinoin results in increased expression of CEBPE mRNA]] (PMID 29945211)
- 3-phenoxybenzoic acid inhibits the reaction [Tretinoin results in increased expression of CSF3R mRNA] (PMID 29945211)
- Acetylcysteine inhibits the reaction [3-phenoxybenzoic acid inhibits the reaction [Tretinoin results in increased expression of CSF3R mRNA]] (PMID 29945211)
- 3-phenoxybenzoic acid inhibits the reaction [Estradiol results in increased expression of ESR1 mRNA] (PMID 24388911)
- 3-phenoxybenzoic acid inhibits the reaction [Tretinoin results in increased expression of ITGAM mRNA] (PMID 29945211)
- Acetylcysteine inhibits the reaction [3-phenoxybenzoic acid inhibits the reaction [Tretinoin results in increased expression of ITGAM mRNA]] (PMID 29945211)
- 3-phenoxybenzoic acid inhibits the reaction [Hydrocortisone results in increased activity of NR3C1 protein] (PMID 26647222)
- 3-phenoxybenzoic acid inhibits the reaction [Tretinoin results in increased expression of SPI1 mRNA] (PMID 29945211)
- Acetylcysteine inhibits the reaction [3-phenoxybenzoic acid inhibits the reaction [Tretinoin results in increased expression of SPI1 mRNA]] (PMID 29945211)
- [Insecticides results in increased abundance of 3-phenoxybenzoic acid] which results in increased expression of TSHB protein (PMID 31284115)

Effects on cell and tissue processes:
- 3-phenoxybenzoic acid results in decreased cellular metabolic process, in HL-60 Cells (PMID 29945211)
- Acetylcysteine inhibits the reaction [3-phenoxybenzoic acid results in decreased cellular metabolic process], in HL-60 Cells (PMID 29945211)
- [3-phenoxybenzoic acid affects negative regulation of mitotic cell cycle] which results in decreased G2/M transition of mitotic cell cycle, in HL-60 Cells (PMID 29945211)
- Acetylcysteine inhibits the reaction [[3-phenoxybenzoic acid affects negative regulation of mitotic cell cycle] which results in decreased G2/M transition of mitotic cell cycle], in HL-60 Cells (PMID 29945211)
- 3-phenoxybenzoic acid affects negative regulation of mitotic cell cycle, in HL-60 Cells (PMID 29945211)
- 3-phenoxybenzoic acid results in increased positive regulation of intracellular estrogen receptor signaling pathway, in Mammary Glands, Human, Cell Line (PMID 25449125)
- [[Insecticides results in increased abundance of 3-phenoxybenzoic acid] which results in increased positive regulation of thyroid-stimulating hormone secretion] which results in increased expression of TSHB protein, in Blood (PMID 31284115)
- 3-phenoxybenzoic acid affects reactive oxygen species metabolic process, in HL-60 Cells (PMID 29945211)
- [3-phenoxybenzoic acid affects reactive oxygen species metabolic process] which results in increased abundance of Reactive Oxygen Species, in HL-60 Cells (PMID 29945211)
- Acetylcysteine inhibits the reaction [[3-phenoxybenzoic acid affects reactive oxygen species metabolic process] which results in increased abundance of Reactive Oxygen Species], in HL-60 Cells (PMID 29945211)
